Text mining of the figure suggests these Homo sapiens genes: MAPKAP1, MLST8, MTOR, TG, RICTOR, RPTOR, VCP

Caption: An illustration of the mechanism by which valosin‐containing protein (VCP) protects left ventricular hypertrophy (LVH) against pressure overload. Pressure overload reduces VCP expression in heart which activates mTORC2 and attenuates the inhibitive effect of VCP on AKT/mTORC1/S6K signaling, subsequently promotes the pro‐growth pathway. VCP TG restores the TAC‐suppressed VCP and represses the TAC‐induced activation of AKT/mTORC1/S6K, fetal gene upregulation, and collagen synthesis and thus protects the heart against TAC‐induced LVH.
Paper: The valosin‐containing protein is a novel repressor of cardiomyocyte hypertrophy induced by pressure overload. Ning Zhou, et al. Aging Cell. 2017 Oct;16(5):1168-1179. PMC5595673, F6
Pathway figure: An illustration of the mechanism by which valosin‐containing protein (VCP) protects left ventricular hypertrophy (LVH) against pressure overload
